# Azgp1, alpha-2-glycoprotein 1, zinc (Mus musculus)

Lipid-related gene in the LIPID MAPS Proteome Database (LMP001944). Gene ID 12007. UniProt Q64726.

Synonyms: Zag
Alternate names: zinc-alpha-2-glycoprotein; zn-alpha-2-GP; major histocompatibility complex class I-like protein
Map Location: 5 G2 5 76.92 cM
Function: Stimulates lipid degradation in adipocytes and causes the extensive fat losses associated with some advanced cancers. {ECO:0000250}.
Similarity: Belongs to the MHC class I family. {ECO:0000305}.
Similarity: Contains 1 Ig-like C1-type (immunoglobulin-like) domain. {ECO:0000305}.
Subcellular Location: Secreted.
Subunit: Interacts with PIP. {ECO:0000250}.
GO function: peptide antigen binding (IEA)
GO process: antigen processing and presentation of peptide antigen via MHC class I (IEA); cell adhesion (ISS); detection of chemical stimulus involved in sensory perception of bitter taste (IEA); immune response (IEA); positive regulation of T cell mediated cytotoxicity (IEA); regulation of multicellular organism growth (NAS); retina homeostasis (IEA)
GO component: extracellular vesicular exosome (IEA); MHC class I protein complex (IEA); nucleus (IEA)
Domains: Immunoglobulin C1-set; Immunoglobulin-like domain; Immunoglobulin-like fold; MHC class I alpha chain; MHC class I alpha chain, alpha1 alpha2 domains; MHC class I-like antigen recognition; MHC classes I/II-like antigen recognition protein